Transport systems of one family in the Transporter Classification Database (Auxiliary transport proteins).

Hypoxia-inducible factor-1, α-subunit, HIF1α of 826 aas and from 0 to about 2 possible TMSs. The structure and functions have been considered (Iyer et al. 1998). This protein may regulate L-type Ca2+ channels in response to hypoxia (see family description (Moreno-Domínguez et al. 2024). It functions as a master transcriptional regulator of the adaptive response to hypoxia (Xu et al. 2018). Under hypoxic conditions, it activates the transcription of over 40 genes, including erythropoietin, glucose transporters, glycolytic enzymes, vascular endothelial growth factor, HILPDA, and other genes whose protein products increase oxygen delivery or facilitate metabolic adaptation to hypoxia (Xu et al. 2018).
Example: HIF1α of Homo sapiens
Protein: aac68568.1 - Homo sapiens

Hypoxia-inducible factor 1-alpha, HIF1α, of 847 aas.
Example: HIF1α of Apodemus speciosus
Protein: GAB1297529.1 - Hypoxia-inducible factor 1-alpha - Apodemus speciosus - 1 TMS

Name of this entry: The Hypoxia-Inducible Factor-1α (HIF) Family (TC 8.A.241).